EC 2.1.2.14: GDP-perosamine N-formyltransferase (BRENDA)
MetaCyc pathways: GDP-N-formyl-alpha-D-perosamine biosynthesis

Protein:
- wbkC (Q9ZHX0); Brucella melitensis, Brucella melitensis 16M [Riegert 2017, Godfroid 2000]

Natural substrates and products:
- 10-formyltetrahydrofolate + GDP-alpha-D-perosamine -> tetrahydrofolate + GDP-N-formyl-alpha-D-perosamine; Brucella melitensis, Brucella melitensis 16M [Riegert 2017, Godfroid 2000]

Substrates and products:
- 10-formyltetrahydrofolate + GDP-3-deoxyperosamine -> tetrahydrofolate + GDP-N-formyl-3-deoxyperosamine; Brucella melitensis [Riegert 2017]

Inhibitors (-):
- GDP-alpha-D-perosamine (substrate inhibition by GDP-alpha-D-perosamine is evident above 0.25 mM); Brucella melitensis [Riegert 2017]

KM:
- 0.46 mM for GDP-alpha-D-perosamine (mutant enzyme D78A/F142A, at pH 8.0, temperature not specified in the publication); Brucella melitensis [Riegert 2017]

kcat:
- 0.54 s-1 for GDP-alpha-D-perosamine (mutant enzyme D78A/F142A, at pH 8.0, temperature not specified in the publication); Brucella melitensis [Riegert 2017]

kcat/KM:
- 1.2 mM-1 s-1 for GDP-alpha-D-perosamine (mutant enzyme D78A/F142A, at pH 8.0, temperature not specified in the publication); Brucella melitensis [Riegert 2017]

Function:
- physiological function (the enzyme is absolutely required for the O-side-chain production of the lipopolysaccharide O-antigen); Brucella melitensis [Godfroid 2000]

Variants:
- D78A/F142A (the mutant variant does not exhibit substrate inhibition, but does display kinetic behavior expected for an enzyme with modest cooperativity); Brucella melitensis [Riegert 2017]

Subunits:
- x * 29100, calculated from amino acid sequence; Brucella melitensis [Godfroid 2000]

Crystal structure:
- mutant enzyme D78A/F142A, hanging drop vapor diffusion method, using 13-15% (w/v) poly(ethylene glycol) 5000, 2% (v/v) glycerol. Wild type enzyme, hanging drop vapor diffusion method, using 12-15% (w/v) poly(ethylene glycol) 8000m and 2% (w/v) 2-methyl-2,4-pentanediol; Brucella melitensis [Riegert 2017]

Cloning:
- expressed in Escherichia coli Rosetta (DE3) cells; Brucella melitensis [Riegert 2017]

Purification:
- Ni-NTA resin column chromatography; Brucella melitensis [Riegert 2017]

Names used:
- wbkC; Brucella melitensis [Riegert 2017, Godfroid 2000]

References:
[Riegert 2017] Riegert, A.S.; Chantigian, D.P.; Thoden, J.B.; Tipton, P.A.; Holden, H.M. Biochemical Characterization of WbkC, an N-Formyltransferase from Brucella melitensis (2017), Biochemistry, 56, 3657-3668 .
[Godfroid 2000] Godfroid, F.; Cloeckaert, A.; Taminiau, B.; Danese, I.; Tibor, A.; De Bolle, X.; Mertens, P.; Letesson, J. Genetic organisation of the lipopolysaccharide O-antigen biosynthesis region of Brucella melitensis 16M (wbk) (2000), Res. Microbiol., 151, 655-668 .